Reaction: ATP + L-Aspartate + tRNA(Asn) <-> Diphosphate + AMP + L-Aspartyl-tRNA(Asn) (SABIO-RK)

Chlamydia trachomatis: aspartate---tRNAAsn ligase (EC 6.1.1.23), aspS (O84546). Source: A single amidotransferase forms asparaginyl-tRNA and glutaminyl-tRNA in Chlamydia trachomatis (PMID 11585842).
  tRNA(Asn) + ATP + L-Aspartate => Diphosphate + L-Aspartyl-tRNA(Asn) + AMP; rate law Michaelis-Menten; recombinant; pH 7.2, 37 °C; concentration(L-Aspartate) 5e-05 M, concentration(tRNA(Asn)) 2e-05 M, concentration(ATP) 0.01 M, concentration(unknown compound) 0.02 mg/ml, Km(tRNA(Asn)) 2.76e-06 ± 6e-07 M
Thermus thermophilus: aspartate---tRNA ligase (EC 6.1.1.12).
  L-Aspartate + ATP + tRNA(Asn) => AMP + L-Aspartyl-tRNA(Asn) + Diphosphate; recombinant; pH 7.2, 70 °C; concentration(L-Aspartate) 8e-06 M, concentration(unknown compound) 0.0001 to 0.001 mg/ml, concentration(tRNA(Asn)) 2e-08 to 1e-05 M, kcat 0.12 s^-1, Km(tRNA(Asn)) 3.4e-06 M, concentration(ATP) 0.0002 M, kcat/Km(tRNA(Asn)) 4e+04 M^-1 s^-1
  tRNA(Asn) + L-Aspartate + ATP => Diphosphate + L-Aspartyl-tRNA(Asn) + AMP; recombinant; pH 7.2, 70 °C; kcat 0.092 s^-1, Km(tRNA(Asn)) 6.3e-08 M, concentration(unknown compound) 0.0002 to 0.002 mg/ml, concentration(ATP) 0.0002 M, kcat/Km(tRNA(Asn)) 1.5e+06 M^-1 s^-1, concentration(tRNA(Asn)) 2e-08 to 1e-05 M, concentration(L-Aspartate) 8e-06 M